# nuclear pore complex protein Nup53
KEGG ortholog K14313
Symbol: NUP35, NUP53

Pathways
  Nucleocytoplasmic transport (map03013)
  Amyotrophic lateral sclerosis (map05014)

Functional classification
  KEGG Orthology (KO) > Brite Hierarchies > Protein families: genetic information processing > Messenger RNA biogenesis
  Messenger RNA biogenesis > Eukaryotic type > mRNA surveillance and transport factors > Transport factors > Nuclear pore complex

Genes in model organisms
  Homo sapiens (human): NUP35
  Mus musculus (house mouse): Nup35
  Drosophila melanogaster (fruit fly): Nup35
  Caenorhabditis elegans (nematode): npp-19
  Saccharomyces cerevisiae (budding yeast): NUP53
  Arabidopsis thaliana (thale cress): AT3G16310
  Rattus norvegicus (rat): Nup35
  Danio rerio (zebrafish): nup35
  Oryza sativa japonica (Japanese rice): 4327063, 4339346

Cross-references
  GO: 0005487 0017056
  TC: 1.I.1.1

References
  Hawryluk-Gara LA et al. Nup53 is required for nuclear envelope and nuclear pore complex assembly. Mol Biol Cell 19:1753-62 (2008) doi:10.1091/mbc.E07-08-0820
  Hawryluk-Gara LA et al. Vertebrate Nup53 interacts with the nuclear lamina and is required for the assembly of a Nup93-containing complex. Mol Biol Cell 16:2382-94 (2005) doi:10.1091/mbc.E04-10-0857
  Cronshaw JM et al. Proteomic analysis of the mammalian nuclear pore complex. J Cell Biol 158:915-27 (2002) doi:10.1083/jcb.200206106
